# elo-2 (Long chain fatty acid elongase 2, Q9XVQ9), Caenorhabditis elegans

Lipid metabolism enzyme curated in SwissLipids (SLP:000000573). Curated reactions: 1.

- hexadecanoyl-CoA + malonyl-CoA + H+ => CoA + CO2 + 3-oxooctadecanoyl-CoA [RHEA:35316]